Pathway figure: Proposed mechanistic model of mitochondrial regulation of NLRP3 inflammasome activation
Paper: Mitochondrial Regulation of the NLRP3 Inflammasome in Diabetic Kidney Disease: From Mechanisms to Therapeutic Strategies. Xiangyu Chen, et al. Int J Mol Sci. 2026 Jun;27(11). PMC13257361, F2
Automatic matches of the figure's words to Homo sapiens gene names (unchecked): GSDMD, NLRP3, FEN1, STAT3, MFN2, OPA1, FUNDC1, BNIP3, PINK1, MAVS, MFN1

Caption: Proposed mechanistic model of mitochondrial regulation of NLRP3 inflammasome activation. Mitochondria regulate NLRP3 inflammasome activation through multiple interconnected mechanisms, including mitochondria-derived danger signals, mitochondrial dynamics, mitophagy, metabolic reprogramming, and mitochondria-associated signaling platforms. mtROS promotes TXNIP dissociation from the Trx–TXNIP complex and subsequent TXNIP binding to NLRP3, while direct oxidative regulation of NLRP3 remains a putative mechanism. Oxidized mtDNA can escape into the cytosol through mPTP/VDAC-dependent pathways, thereby acting as a mitochondria-derived danger signal. Pathological mitochondrial fission further disrupts mitochondrial membrane potential, increases mtROS generation, and facilitates the release of mtDNA and other mitochondrial DAMPs. Mitochondria-associated signaling platforms promote NLRP3 inflammasome assembly and activation: STAT3 facilitates NLRP3 translocation to mitochondria/MAMs; MAVS promotes NLRP3 recruitment to mitochondria; redistributed cardiolipin provides a lipid-binding platform for NLRP3 on damaged mitochondria; and MFN2 may facilitate NLRP3 inflammasome assembly/activation by associating with NLRP3, enhancing the NLRP3–MAVS interaction, and potentially participating in MAMs formation. Metabolic intermediates also participate in this regulation: succinate stabilizes HIF-1α and promotes IL-1β production potential, whereas fumarate and itaconate exert inhibitory effects by impairing GSDMD oligomerization/pore formation and disrupting the NLRP3–NEK7 interaction, respectively. Conversely, balanced mitochondrial fusion and mitophagy suppress sustained NLRP3 activation by maintaining mitochondrial network integrity, eliminating damaged mitochondria, reducing mtROS accumulation, and limiting the release of oxidized mtDNA and other mitochondria-derived DAMPs. Symbol legend: “→” indicates promotion; “⊣” indicates inhibition. Color legend: Pink mitochondria represent factors or conditions that promote NLRP3, whereas blue mitochondria represent factors or conditions that inhibit NLRP3. Created with Figdraw
